MNXR178157: Isocitrate dehydrogenase (NAD+)

Reaction: NADH (MNXM10) + 2-oxoglutarate (MNXM1368744) + CO2 (MNXM13) = D-isocitrate (MNXM507486) + NAD(+) (MNXM8)
Not balanced or not checked.
Compounds:
- NADH (MNXM10; chebi:57945), C21H27N7O14P2, charge -2, SMILES NC(=O)C1=CN([C@@H]2O[C@H](COP(=O)([O-])OP(=O)([O-])OC[C@H]3O[C@@H](N4C=NC5=C4N=CN=C5N)[C@H](O)[C@@H]3O)[C@@H](O)[C@H]2O)C=CC1
- 2-oxoglutarate (MNXM1368744; chebi:16810), C5H4O5, charge -2, SMILES O=C([O-])CCC(=O)C(=O)[O-]
- CO2 (MNXM13; chebi:16526), CO2, charge 0, SMILES O=C=O
- D-isocitrate (MNXM507486; seedM:cpd29663)
- NAD(+) (MNXM8; chebi:57540), C21H26N7O14P2, charge -1, SMILES NC(=O)C1=CC=C[N+]([C@@H]2O[C@H](COP(=O)([O-])OP(=O)([O-])OC[C@H]3O[C@@H](N4C=NC5=C4N=CN=C5N)[C@H](O)[C@@H]3O)[C@@H](O)[C@H]2O)=C1
EC numbers: 1.1.1.41 (isocitrate dehydrogenase (NAD(+)))

The same reaction in each source database:
- ModelSEED rxn27954 (Isocitrate dehydrogenase (NAD+); ISOCITRATE-DEHYDROGENASE-(NAD+)-RXN.c; Isocitric dehydrogenase; beta-ketoglutaric-isocitric carboxylase): NAD + D-isocitrate = NADH + CO2 + 2-Oxoglutarate + 3 H+
